Organism: Homo sapiens
Category: Metabolite Pathway / Metabolic

## Summary
Potassium carbonate is a drug that is not metabolized by the human body as determined by current research and biotransformer analysis. Potassium carbonate passes through the liver and is then excreted from the body mainly through the kidney.

## Proteins
Solute carrier organic anion transporter family member 1B1 (SLCO1B1, Q9Y6L6)

## Compounds and other labels in the diagram
Carbonate; Liver; Potassium

## References
PMID 29126136, PMID 10358072, PMID 10601278, PMID 10644574

Pathway: Potassium carbonate Drug Metabolism (SMP0130519, PW132187)